Curated chemical-gene interactions, Comparative Toxicogenomics Database
Organism: Mus musculus

Interactions in context:
- PTGS2 inhibits the reaction [Niflumic Acid results in increased uptake of the compound] (PMID 16447059)
- PTGS2 inhibits the reaction [nimesulide results in increased uptake of the compound] (PMID 16447059)
- PTGS2 inhibits the reaction [rofecoxib results in increased uptake of the compound] (PMID 16447059)
- SLC2A1 inhibits the reaction [Niflumic Acid results in increased uptake of the compound] (PMID 16447059)
- SLC2A1 inhibits the reaction [nimesulide results in increased uptake of the compound] (PMID 16447059)
- SLC2A1 inhibits the reaction [rofecoxib results in increased uptake of the compound] (PMID 16447059)
- [Niflumic Acid results in increased expression of SLC2A4 protein] which results in increased uptake of the compound (PMID 16447059)
- [nimesulide results in increased expression of SLC2A4 protein] which results in increased uptake of the compound (PMID 16447059)
- [rofecoxib results in increased expression of SLC2A4 protein] which results in increased uptake of the compound (PMID 16447059)

Compound: Hexoses (MeSH D006601)
